Organism: Hyphomonas neptunium ATCC 15444
Source: RegPrecise 3
Regulator type: RNA regulatory element
Size: 1 genes in 1 operons
Method: comparative genomics reconstruction; positions are relative to the first gene's start codon

Regulated operons:
- COG2119. Element: GCGCCGGGTCATCTG... at -193 (score 43.3). Genes: COG2119 (HNE_1628): Probable transmembrane protein.

Regulon: yybP-ykoY regulon
Regulator family: RF00080
Regulog: yybP-ykoY - Rhodobacterales
